Subunit: GIPC1
Organism: Homo sapiens

Complexes listed under this subunit:
- GIPC1-LHCGR complex: GIPC1, LHCGR [CORUM, Compleat; PMID 14507927]
- HT_DM_Cluster500: BTBD19, GIPC1, GIPC3, GIPC2 [Compleat; PMID 22036573]
- GIPC1-NTRK1-RGS19 complex: GIPC1, NTRK1, RGS19 [CORUM, Compleat; PMID 11251075]